Pathway figure: Cdc42 signalling in cell migration
Paper: Molecular subversion of Cdc42 signalling in cancer. Natasha P. Murphy, et al. Biochem Soc Trans. 2021 Jun 30;49(3):1425-1442. PMC8412110, F5
Candidate Homo sapiens genes, from OCR of the figure and alias matching: RHOA, DOCK10, PAK2, CDC42, STAT3, RAC1, JAK2

Caption: Cdc42 is capable of regulating both mesenchymal migration and amoeboid migration due to the selective activation of Cdc42 by different GEF proteins. In melanoma cells, DOCK10 activates Cdc42, which can then interact with its downstream effector PAK2 to promote amoeboid migration through MLC2. The other well characterized signalling pathway which promotes amoeboid migration is RhoA activation of ROCK kinase. Mesenchymal migration is regulated by Rac1, via activation of WAVE2. Additionally, Cdc42 is proposed to regulate Rac1 activation via a currently uncharacterized GEF. Cdc42 mediated activation of MRCK proteins is also known to drive mesenchymal migration. Rac1 signalling to NFκB induces transcription of the IL-6 gene. IL-6 binds to IL-6R to activate JAK2, which phosphorylates Stat3, allowing it to dimerize and translocate to the nucleus, where it is transcriptionally active.
